A biochemical reaction

Equation:
ATP + tau-Protein <=> ADP + O-Phospho-tau-protein

Compounds:
  ATP (C00002, C10H16N5O13P3)
  ADP (C00008, C10H15N5O10P2)
  tau-Protein (C01867)
  O-Phospho-tau-protein (C03157)

Substrate-product pairs:
  ATP / ADP (RC00002)

Name of this reaction: ATP:tau-protein O-phosphotransferase
KEGG reaction R03744

Enzymes:
  tau-protein kinase (EC 2.7.11.26)

Cross-references:
  RHEA: 12804 53907
